TLG1 (SGD:S000002876)
GO-CAM causal activity model. Organism: Saccharomyces cerevisiae S288C.

Annotated activities:
- TLG1 has SNAP receptor activity [direct assay: PMID 14981247]
- TLG1 acts in endocytosis [mutant phenotype: PMID 9427746]
- TLG1 acts in vesicle fusion [direct assay: PMID 11739407]
Other statements:
- TLG1 (located in endosome) [direct assay: PMID 9427746]
- TLG1 (located in trans-Golgi network) [direct assay: PMID 15973437]
- TLG1 (part of SNARE complex) [physical interaction: PMID 10397773]